Organism: Methanococcus aeolicus (strain ATCC BAA-1280 / DSM 17508 / OCM 812 / Nankai-3)

Sub-pathway: FMN from riboflavin (CTP route)
Step 1 of 1: Riboflavin kinase, gene ribK (Maeo_0925), UniProt A6UVI4, EC 2.7.1.161
  riboflavin + CTP = CDP + FMN + H(+) [RHEA:25021]
  Cofactors: Mg(2+)
  Evidence for the pathway: by sequence model

Pathway: FMN biosynthesis (cofactor biosynthesis) in Methanococcus aeolicus (strain ATCC BAA-1280 / DSM 17508 / OCM 812 / Nankai-3).
